# Nav1.7 voltage-gated sodium channel complex, SCN2B-SCN3B variant
Organism: Homo sapiens
Complex Portal accession: CPX-8680
Assembly: Heterotrimer

Voltage-gated sodium (Nav) channel required for the initiation and transmission of electrical impulses and carries Na+ inward across an excitable membrane. SCN9A channels are found primarily in the peripheral nervous system and are associated with pain syndromes.

Properties: The heterotrimeric channel consists of a single pore-forming alpha subunit, a non-covalently linked beta1 or beta3 subunit, and a covalently disulfide-linked beta2 or beta4 subunit. The alpha-subunit has 24 transmembrane segments organized into four domains, each of which contains 6 segments (S1−S6). The first four segments (S1−S4) of each domain form the voltage-sensor domain, and S5, S6 and the pore-loop between them form the central pore through which Na+ ions travel down their electrochemical gradient..The intracellular ends of the four pore-lining S6 helices form an activation gate at the intracellular surface of the membrane whilst the loop connecting domains III and IV forms an inactivation gate.

Gene Ontology: membrane depolarization during action potential (GO:0086010); voltage-gated sodium channel activity (GO:0005248); voltage-gated sodium channel complex (GO:0001518)

Components:
SCN2B (Sodium channel regulatory subunit beta-2, UniProt O60939), 1 copy
SCN9A (Sodium channel protein type 9 subunit alpha, UniProt Q15858), 1 copy
SCN3B (Sodium channel regulatory subunit beta-3, UniProt Q9NY72), 1 copy

Disease: Primary erythermalgia is characterized by intermittent attacks of red, warm, painful burning extremities. It spontaneously arises during early childhood and adolescence in the absence of any detectable underlying disorder [MONDO:0007571].
Rhea reactions: RHEA:34963
Reactome: R-HSA-443632
Evidence: biological system reconstruction evidence based on paralogy evidence used in manual assertion (ECO:0005546)
References: PMID 22473783, PMID 22992729, PMID 37270609